Candidate Homo sapiens genes, from OCR of the figure and alias matching: SIRT3, SOD2, PTEN, EIF4E, MTOR, SIRT1, PINK1, MFN2, HIF1A, UCP2, ADA

Caption: Interconnection of the pathways studied, the genes in which we have measured expression and connection to mitochondrial respiration. The colors represent the groups that have elevations in the expression of specific genes. Most notable are the two pathways by which mTOR can influence mitochondrial function. S6K1 pathway inhibits many of the pathways involved in mitochondrial maintainance and response to stress while the 4E-BP/eIF4E pathway more directly can increase mitochondrial function.
Paper: Mitochondrial Dysfunction Is Inducible in Lymphoblastoid Cell Lines From Children With Autism and May Involve the TORC1 Pathway. Sirish C. Bennuri, et al. Front Psychiatry. 2019;10:269. PMC6514096, F4
Pathway figure: Interconnection of the pathways studied, the genes in which we have measured expression and connection to mitochondrial respiration
